3-deoxy-D-manno-octulosonic-acid transferase (waaA, b3633, UniProt P0AC75); also called KDO transferase

Organism: Escherichia coli K-12 MG1655
EC: 2.4.99.12, 2.4.99.13
Location: Cell inner membrane; Single-pass membrane protein (Probable)
General function: Involved in biosynthetic process
Specific function: Essential step in lipopolysaccharides biosynthesis. Acts at transfer of 3-deoxy-D-mono octulonic acid (KDO) from CMP-KDO to a tetraacyldisaccharide 1,4'-bisphosphate precursor of lipid A (lipid IVA). Transfers two molecules of KDO to lipid IVA. Degraded by FtsH; therefore FtsH regulates the addition of the sugar moiety of the LPS and thus the maturation of the LPS precursor

Reactions:
KDO-lipid IV(A) + CMP-3-Deoxy-D-manno-octulosonate <=> Di[3-deoxy-D-manno-octulosonyl]-lipid IV(A) + Cytidine monophosphate
Di[3-deoxy-D-manno-octulosonyl]-lipid IV(A) + CMP-3-Deoxy-D-manno-octulosonate <=> alpha-Kdo-(2->8)-alpha-Kdo-(2->4)-alpha-Kdo-(2->6)-lipid IVA + Cytidine monophosphate
alpha-Kdo-(2 => 6)-lipid IVA + CMP-3-Deoxy-D-manno-octulosonate => Cytidine monophosphate + Hydrogen ion + a-Kdo-(2->4)-a-Kdo-(2->6)-lipid IVA + Cytidine monophosphate + a-Kdo-(2->4)-a-Kdo-(2->6)-lipid IVA
KDO-lipid IV(A) + CMP-3-Deoxy-D-manno-octulosonate <=> Hydrogen ion + α-Kdo-(2->4)-α-Kdo-(2->6)-lipid IVA + Cytidine monophosphate
Alpha-Kdo-(2->6)-lipid IV(A) + CMP-3-Deoxy-D-manno-octulosonate => alpha-Kdo-(2->4)-alpha-Kdo-(2->6)-lipid IV(A) + Cytidine monophosphate

Pathways:
Lipopolysaccharide biosynthesis (PW000831); lipopolysaccharide biosynthesis II (PW001905); lipopolysaccharide biosynthesis III (PW002059)

Metabolites:
(2-N,3-O-bis(3-Hydroxytetradecanoyl)-4-O-phosphono-beta-D-glucosaminyl)-(1->6)-(2-N,3-O-bis(3-hydroxytetradecanoyl)-beta-D-glucosaminyl phosphate); 2,3,2'3'-Tetrakis(3-hydroxytetradecanoyl)-D-glucosaminyl-1,6-beta-D-glucosamine 1,4'-bisphosphate; 2,3,2'3'-Tetrakis(beta-hydroxymyristoyl)-D-glucosaminyl-1,6-beta-D-glucosamine 1,4'-bisphosphate; a-Kdo-(2->4)-a-Kdo-(2->6)-lipid IVA; alpha-Kdo-(2→6)-lipid IVA; CMP-3-Deoxy-D-manno-octulosonate; Cytidine monophosphate; Hydrogen ion; KDO(2)-lipid IV(A); KDO-lipid IV(A)

Gene Ontology:
Function: binding; carbohydrate binding; catalytic activity; sugar binding; transferase activity
Process: biosynthetic process; carbohydrate metabolic process; metabolic process; primary metabolic process

References:
PMID 9278503, PMID 1447141, PMID 2033061, PMID 16738553, PMID 18776015, PMID 8041620